Pathway figure: Iron and iron chelators modulate microglial M1/M2 polarization
Paper: Insights into targeted ferroptosis in mechanisms, biology, and role of Alzheimer's disease: an update. Bingyuan Zhou, et al. Front Aging Neurosci. 2025;17(NA). PMC12319056, F7
Automatic matches of the figure's words to Homo sapiens gene names (unchecked): STEAP3, FTL, APOE, TREM2, TF

Caption: Iron and iron chelators modulate microglial M1/M2 polarization. The protective M2 microglial phenotype secretes anti-inflammatory mediators and neurotrophic factors, clearing or sequestering Aβ and Tau to protect neurons. M2 microglia upregulate DMT1 and FT expression, enhancing NTBI uptake, expanding iron storage in FT and MtFt, and compartmentalizing extracellular and intracellular iron. In AD, microglia exposed to elevated iron, LPS, and extracellular Aβ from damaged neurons favor M1 activation. High iron intake and impaired efflux increase the LIP in microglia, activating inflammatory pathways via iron-derived ROS, releasing cytokines, and exacerbating neuroinflammation. Elevated iron upregulates complement C3 and C1q while suppressing the APOE-TREM2 axis, reducing Aβ plaque phagocytosis, damaging neurons, and accelerating AD progression. MtFt, mitochondrial ferritin; LPS, lipopolysaccharide; TGF-β, transforming growth factor-β; TNF-α, tumor necrosis factor-α; IL-1β, interleukin-1β; IL-4, interleukin-4; IL-6, interleukin-6; IL-10, interleukin-10; IL-12, interleukin-12; IL-13, interleukin-13; TLR, toll-like receptor; MAPK, mitogen-activated protein kinase; ERK, extracellular signal-regulated kinase; C1q, complement 1q; C3, complement 3; NTBI, non-transferrin-bound iron; NF-κB, nuclear factor-kappa B; APOE, apolipoprotein E; TREM2, triggering receptor expressed on myeloid cells 2; ASC, apoptosis-associated speck-like protein; NLRP3, NOD-like receptor pyrin domain-containing 3
